NT020 formula
Rattus norvegicus, Comparative Toxicogenomics Database, MeSH C522862

NT020 formula results in increased expression of mRNA:
- Cx3cl1, Cxcl12, Dlk1, Fgf4, Gdnf, Gpi, Il10, Il16, Il24, Lif, Nanog (PMID 26376629)

NT020 formula results in decreased expression of mRNA:
- Ccl19, Ccl2, Ccn4, Id2, Il18, Il1a, Il1rn, Sfrp2, Tle1, Wnt3a (PMID 26376629)

NT020 formula results in increased localization of protein:
- Ctnnb1, Hmox1, Nfe2l2 (PMID 26376629)

Effects on cell and tissue processes:
- NT020 formula affects neuron cellular homeostasis, in Brain (PMID 20586644)
- NT020 formula results in increased positive regulation of cell population proliferation, in Lateral Ventricles (PMID 20586644)
- NT020 formula results in increased positive regulation of cellular response to oxidative stress, in Hippocampus (PMID 26376629)
- NT020 formula results in increased positive regulation of neurogenesis, in Brain (PMID 20586644)
- NT020 formula affects positive regulation of transcription from RNA polymerase II promoter in response to oxidative stress, in Hippocampus (PMID 26376629)
